RHEA:10048: O-acetylhomoserine aminocarboxypropyltransferase

Enzyme classification: EC 2.5.1.49, O-acetylhomoserine aminocarboxypropyltransferase
Equation: O-acetyl-L-homoserine + methanethiol = L-methionine + acetate + H(+)
Left side:
- O-acetyl-L-homoserine [O-acetyl-L-homoserine zwitterion]: CHEBI:57716; formula C6H11NO4, charge 0; SMILES CC(=O)OCC[C@H]([NH3+])C(=O)[O-]
- methanethiol: CHEBI:16007; formula CH4S, charge 0; SMILES CS
Right side:
- L-methionine [L-methionine zwitterion]: CHEBI:57844; formula C5H11NO2S, charge 0; SMILES CSCC[C@H]([NH3+])C(=O)[O-]
- acetate: CHEBI:30089; formula C2H3O2, charge -1; SMILES CC(=O)[O-]
- H(+) [hydron]: CHEBI:15378; formula H, charge 1; SMILES [H+]
Reaction SMILES (left to right): CC(=O)OCC[C@H]([NH3+])C(=O)[O-].CS>>CSCC[C@H]([NH3+])C(=O)[O-].CC(=O)[O-].[H+]
Status: approved, chemically balanced.
Gene Ontology function: GO:0003961 O-acetylhomoserine aminocarboxypropyltransferase activity
Cross-references: MetaCyc O-ACETYLHOMOSERINE-THIOL-LYASE-RXN; KEGG R00651

Enzymes curated in Swiss-Prot (6 proteins, 5 organisms):
- Aspergillus nidulans (strain FGSC A4 / ATCC 38163 / CBS 112.46 / NRRL 194 / M139) (Emericella nidulans): cysD, Homocysteine synthase (P50125; experimental; PMID:6381643)
- Corynebacterium glutamicum (strain ATCC 13032 / DSM 20300 / JCM 1318 / BCRC 11384 / CCUG 27702 / LMG 3730 / NBRC 12168 / NCIMB 10025 / NRRL B-2784 / 534): metY, O-acetyl-L-homoserine sulfhydrylase (Q79VI4; experimental; PMID:20798582)
- Saccharomyces cerevisiae (strain ATCC 204508 / S288c) (Baker's yeast): MET17, Homocysteine/cysteine synthase (P06106; experimental; PMID:4609980, PMID:4947307, PMID:7765825, PMID:795806); HSU1, Homocysteine/cysteine synthase (Q12198; by similarity)
- Schizosaccharomyces pombe (strain 972 / ATCC 24843) (Fission yeast): met17, Homocysteine synthase (O13326; experimental; PMID:11754480, PMID:6526818)
- Kluyveromyces lactis (strain ATCC 8585 / CBS 2359 / DSM 70799 / NBRC 1267 / NRRL Y-1140 / WM37) (Yeast) (Candida sphaerica): MET17, Homocysteine/cysteine synthase (Q92441; by similarity)

Literature: PMID:11566369
